Text mining of the figure suggests these Homo sapiens genes: KCNJ11, GCK, IKBKB, INSR, PIK3CA, MAPK1

Caption: Proposed schematic showing targets of EBN action in the insulin signaling pathway. EBN prevents insulin resistance in ovariectomized rats by influencing the transcriptional regulation of multiple genes.Abbreviations: EBN, edible bird’s nest; GLUT, glucose transporter; MAPK, mitogen-activated protein kinase; GCK, glucokinase; IKBKB, inhibitor of kappa light polypeptide gene enhancer in B-cells, kinase beta; IRS, insulin receptor substrate; KCNJ11, potassium inwardly rectifying channel, subfamily J, member 11; INSR, insulin receptor; LPK, pyruvate kinase-liver isoform; Pik3ca, phosphatidylinositol-4,5-bisphosphate 3-kinase, catalytic subunit alpha.
Paper: Nutrigenomic effects of edible bird’s nest on insulin signaling in ovariectomized rats. Zhiping Hou, et al. Drug Des Devel Ther. 2015;9:4115-4125. PMC4544723, F7
Pathway figure: Proposed schematic showing targets of EBN action in the insulin signaling pathway
